Pathway: IMP biosynthesis via salvage pathway
Organism: Bos taurus (Bovine)

Class: Purine metabolism

Sub-pathway: IMP from hypoxanthine
Step 1 of 1: Hypoxanthine-guanine phosphoribosyltransferase, gene HPRT1, UniProt Q3SZ18, EC 2.4.2.8
  hypoxanthine + 5-phospho-alpha-D-ribose 1-diphosphate => IMP + diphosphate [RHEA:17973]
  guanine + 5-phospho-alpha-D-ribose 1-diphosphate => GMP + diphosphate [RHEA:25424]
  Cofactors: Mg(2+)
  Location: Cytoplasm
  Function: Converts guanine to guanosine monophosphate, and hypoxanthine to inosine monophosphate. Transfers the 5-phosphoribosyl group from 5-phosphoribosylpyrophosphate onto the purine. Plays a central role in the generation of purine nucleotides through the purine salvage pathway (By similarity).
